MNXR185607: reaction in the MetaNetX namespace

Reaction: abieta-7,13-dien-18-al (MNXM490943) + Reduced flavin (MNXM728242) + O2 (MNXM735438) = Flavin (MNXM729101) + abieta-7,13-dien-18-oate (MNXM733987) + H2O (WATER)
Not balanced or not checked.

The same reaction in each source database:
- ModelSEED rxn44228: O2 + Abietal + Reduced flavin = H2O + 2 H+ + Abietate + Flavin
